(1R,6S)-6-Amino-5-oxocyclohex-2-ene-1-carboxylate
KEGG compound C19831

Properties:
Formula: C7H9NO3
Exact mass: 155.0582
Mol weight: 155.15

Reactions:
(5S,6S)-6-Amino-5-hydroxycyclohexa-1,3-diene-1-carboxylate <=> (1R,6S)-6-Amino-5-oxocyclohex-2-ene-1-carboxylate (R09707, EC 5.3.3.17)
2 (1R,6S)-6-Amino-5-oxocyclohex-2-ene-1-carboxylate <=> (1R,6R)-1,4,5,5a,6,9-Hexahydrophenazine-1,6-dicarboxylate + 2 H2O (R11493)
2 (1R,6S)-6-Amino-5-oxocyclohex-2-ene-1-carboxylate <=> (1R,5aS,6R)-4a-Hydroxy-1,4,4a,5,5a,6,9,10a-octahydrophenazine-1,6-dicarboxylate + H2O (R11568)

Pathways:
Phenazine biosynthesis (map00405)
Metabolic pathways (map01100)
Biosynthesis of secondary metabolites (map01110)

Modules:
Pyocyanine biosynthesis, chorismate => pyocyanine (M00835)

Cross-references:
PubChem: 135626298
